MNXR176215: RXN-11937.c

Reaction: 4alpha-carboxy-stigmasta-7,24(24(1))-dien-3beta-ol (MNXM10250) + FERROCYTOCHROME-B5 (MNXM726613) + NAD(+) (MNXM8) + H2O (WATER) = 4alpha-formyl-stigmasta-7,24(24(1))-dien-3beta-ol (MNXM10257) + NADH (MNXM10) + FERRICYTOCHROME-B5 (MNXM726595) + O2 (MNXM735438)
Not balanced or not checked.
Compounds:
- 4alpha-carboxy-stigmasta-7,24(24(1))-dien-3beta-ol (MNXM10250; chebi:142919), C30H47O3, charge -1, SMILES C/C=C(/CC[C@@H](C)[C@H]1CC[C@H]2C3=CC[C@H]4[C@H](C(=O)[O-])[C@@H](O)CC[C@]4(C)[C@H]3CC[C@]12C)C(C)C
- FERROCYTOCHROME-B5 (MNXM726613; seedM:cpd27031), C34H30FeN4O4*, charge -2, SMILES [*][Fe-2]123N4C5=CC6=C(C=C)C(C)=C(C=C7C(C)=C(CCC(=O)[O-])C(=[N+]71)[CH+]C1=C(CCC(=O)[O-])C(C)=C(C=C4C(C=C)=C5C)N12)N63
- NAD(+) (MNXM8; chebi:57540), C21H26N7O14P2, charge -1, SMILES NC(=O)C1=CC=C[N+]([C@@H]2O[C@H](COP(=O)([O-])OP(=O)([O-])OC[C@H]3O[C@@H](N4C=NC5=C4N=CN=C5N)[C@H](O)[C@@H]3O)[C@@H](O)[C@H]2O)=C1
- H2O (WATER; mnx:WATER), H2O, charge 0, SMILES [H]O[H]
- 4alpha-formyl-stigmasta-7,24(24(1))-dien-3beta-ol (MNXM10257; chebi:142929), C30H48O2, charge 0, SMILES C/C=C(/CC[C@@H](C)[C@H]1CC[C@H]2C3=CC[C@H]4[C@H](C=O)[C@@H](O)CC[C@]4(C)[C@H]3CC[C@]12C)C(C)C
- NADH (MNXM10; chebi:57945), C21H27N7O14P2, charge -2, SMILES NC(=O)C1=CN([C@@H]2O[C@H](COP(=O)([O-])OP(=O)([O-])OC[C@H]3O[C@@H](N4C=NC5=C4N=CN=C5N)[C@H](O)[C@@H]3O)[C@@H](O)[C@H]2O)C=CC1
- FERRICYTOCHROME-B5 (MNXM726595; seedM:cpd27029), C34H30FeN4O4*, charge -1, SMILES [*][Fe-]123N4C5=CC6=C(C=C)C(C)=C(C=C7C(C)=C(CCC(=O)[O-])C(=[N+]71)[CH+]C1=C(CCC(=O)[O-])C(C)=C(C=C4C(C=C)=C5C)N12)N63
- O2 (MNXM735438; chebi:15379), O2, charge 0, SMILES O=O
EC numbers: 1.14.13.-

The same reaction in each source database:
- ModelSEED rxn22248 (RXN-11937.c): NADH + O2 + 4alpha-formyl-stigmasta-7,24(241)-dien-3beta-ol + FERRICYTOCHROME-B5 = H2O + NAD + 4alpha-carboxy-stigmasta-7,24(241)-dien-3beta-ol + FERROCYTOCHROME-B5
